C1r,C1s Complex

Organism: Homo sapiens

Subunits:
Complement C1r subcomponent (C1R, UniProt P00736), EC 3.4.21.41. C1r B chain is a serine protease that combines with C1q and C1s to form C1, the first component of the classical pathway of the complement system
Complement C1s subcomponent precursor (C1S, UniProt P09871), EC 3.4.21.42. C1s B chain is a serine protease that combines with C1q and C1s to form C1, the first component of the classical pathway of the complement system. C1r activates C1s so that it can, in turn, activate C2 and C4

Reactions it takes part in:
Complement C1r subcomponent + Complement C1s subcomponent + Calcium => C1r,C1s Complex
C1r,C1s Complex + Complement C1q => [Complement C1q:C1r,C1s Complex]

Regulation:
[Complement C1q:C1r,C1s Complex] activates (+) Complement C2 with Mg++
[Complement C1q:C1r,C1s Complex] activates (+) Complement C4